neurokinin A (4-10), beta-Ala(8)-
organism not stated, Comparative Toxicogenomics Database, MeSH C064218

Neurokinin A (4-10), beta-Ala(8)- results in increased activity of protein:
- TACR2 (PMID 10204687)
